Reaction catalysed:
- (S)-2,3,4,5-tetrahydrodipicolinate + NAD(+) + H2O = (2S,4S)-4-hydroxy-2,3,4,5-tetrahydrodipicolinate + NADH + H(+)
- (S)-2,3,4,5-tetrahydrodipicolinate + NADP(+) + H2O = (2S,4S)-4-hydroxy-2,3,4,5-tetrahydrodipicolinate + NADPH + H(+)
Rhea reactions: (S)-2,3,4,5-tetrahydrodipicolinate + NAD(+) + H2O = (2S,4S)-4-hydroxy-2,3,4,5-tetrahydrodipicolinate + NADH + H(+) (RHEA:35323); (S)-2,3,4,5-tetrahydrodipicolinate + NADP(+) + H2O = (2S,4S)-4-hydroxy-2,3,4,5-tetrahydrodipicolinate + NADPH + H(+) (RHEA:35331)
Pathways recorded on its proteins:
- Amino-acid biosynthesis; L-lysine biosynthesis via DAP pathway; (S)-tetrahydrodipicolinate from L-aspartate (564)

- Listeria monocytogenes serotype 4b (strain CLIP80459): dapB (C1KWK7)
- Listeria monocytogenes serotype 4b (strain F2365): dapB (Q71YA8)
- Listeria monocytogenes serovar 1/2a (strain ATCC BAA-679 / EGD-e): dapB (Q8Y5Z6)
- Listeria welshimeri serovar 6b (strain ATCC 35897 / DSM 20650 / CCUG 15529 / CIP 8149 / NCTC 11857 / SLCC 5334 / V8): dapB (A0AK12)
- Lysinibacillus sphaericus (strain C3-41): dapB (B1HTF0)
- Magnetococcus marinus (strain ATCC BAA-1437 / JCM 17883 / MC-1): dapB (A0L4Z4)
- Mannheimia succiniciproducens (strain KCTC 0769BP / MBEL55E): dapB (Q65TY2)
- Maridesulfovibrio salexigens (strain ATCC 14822 / DSM 2638 / NCIMB 8403 / VKM B-1763) (Desulfovibrio salexigens): dapB (C6BTW9)
- Mastigocladus laminosus (Fischerella sp.): dapB (Q9S3W8)
- Mesorhizobium japonicum (strain LMG 29417 / CECT 9101 / MAFF 303099) (Mesorhizobium loti (strain MAFF 303099)): dapB1 (P58210), dapB2 (P58211)
- Methanobrevibacter smithii (strain ATCC 35061 / DSM 861 / OCM 144 / PS): dapB (A5ULF7)
- Methanocaldococcus jannaschii (strain ATCC 43067 / DSM 2661 / JAL-1 / JCM 10045 / NBRC 100440) (Methanococcus jannaschii): dapB (Q57865)
- Methanococcoides burtonii (strain DSM 6242 / NBRC 107633 / OCM 468 / ACE-M): dapB (Q12ZG1)
- Methanococcus aeolicus (strain ATCC BAA-1280 / DSM 17508 / OCM 812 / Nankai-3): dapB (A6UUT2)
- Methanococcus maripaludis (strain C5 / ATCC BAA-1333): dapB (A4FXV6)
- Methanococcus maripaludis (strain C6 / ATCC BAA-1332): dapB (A9AB21)
- Methanococcus maripaludis (strain C7 / ATCC BAA-1331): dapB (A6VFL4)
- Methanococcus maripaludis (strain DSM 14266 / JCM 13030 / NBRC 101832 / S2 / LL): dapB (Q6LYR5)
- Methanococcus vannielii (strain ATCC 35089 / DSM 1224 / JCM 13029 / OCM 148 / SB): dapB (A6UNQ4)
- Methanocorpusculum labreanum (strain ATCC 43576 / DSM 4855 / Z): dapB (A2SQU7)
- Methanoculleus marisnigri (strain ATCC 35101 / DSM 1498 / JR1): dapB (A3CVI6)
- Methanopyrus kandleri (strain AV19 / DSM 6324 / JCM 9639 / NBRC 100938): dapB (Q8TVG7)
- Methanoregula boonei (strain DSM 21154 / JCM 14090 / 6A8): dapB (A7I854)
- Methanosarcina acetivorans (strain ATCC 35395 / DSM 2834 / JCM 12185 / C2A): dapB (Q8THP0)
- Methanosarcina barkeri (strain Fusaro / DSM 804): dapB (Q46DC3)
- Methanosarcina mazei (strain ATCC BAA-159 / DSM 3647 / Goe1 / Go1 / JCM 11833 / OCM 88) (Methanosarcina frisia): dapB (Q8PXL6)
- Methanosphaera stadtmanae (strain ATCC 43021 / DSM 3091 / JCM 11832 / MCB-3): dapB (Q2NHW0)
- Methanospirillum hungatei JF-1 (strain ATCC 27890 / DSM 864 / NBRC 100397 / JF-1): dapB (Q2FNQ9)
- Methanothermobacter thermautotrophicus (strain ATCC 29096 / DSM 1053 / JCM 10044 / NBRC 100330 / Delta H) (Methanobacterium thermoautotrophicum): dapB (O26891)
- Methylocella silvestris (strain DSM 15510 / CIP 108128 / LMG 27833 / NCIMB 13906 / BL2): dapB (B8EIQ3)
- Methylococcus capsulatus (strain ATCC 33009 / NCIMB 11132 / Bath): dapB (Q607A7)
- Moorella thermoacetica (strain ATCC 39073 / JCM 9320): dapB (Q2RJL2)
- Mycobacterium bovis (strain ATCC BAA-935 / AF2122/97): dapB (Q7TXX0)
- Mycobacterium bovis (strain BCG / Pasteur 1173P2): dapB (A1KMB5)
- Mycobacterium bovis (strain BCG / Tokyo 172 / ATCC 35737 / TMC 1019): dapB (C1AFN6)
- Mycobacterium marinum (strain ATCC BAA-535 / M): dapB (B2HKW6)
- Mycobacterium sp. (strain JLS): dapB (A3PYA0)
- Mycobacterium sp. (strain KMS): dapB (A1UEU3)
- Mycobacterium sp. (strain MCS): dapB (Q1BA69)
- Mycobacterium tuberculosis (strain ATCC 25177 / H37Ra): dapB (A5U6C6)
- Mycobacterium tuberculosis (strain ATCC 25618 / H37Rv): dapB (P9WP23)
- Mycobacterium tuberculosis (strain CDC 1551 / Oshkosh): dapB (P9WP22)
- Mycobacterium ulcerans (strain Agy99): dapB (A0PQF8)
- Mycolicibacterium gilvum (strain PYR-GCK) (Mycobacterium gilvum (strain PYR-GCK)): dapB (A4TCI6)
- Mycolicibacterium paratuberculosis (strain ATCC BAA-968 / K-10) (Mycobacterium paratuberculosis): dapB (Q73VY3)
- Mycolicibacterium smegmatis (strain ATCC 700084 / mc(2)155) (Mycobacterium smegmatis): dapB (A0QVR3)
- Mycolicibacterium vanbaalenii (strain DSM 7251 / JCM 13017 / BCRC 16820 / KCTC 9966 / NRRL B-24157 / PYR-1) (Mycobacterium vanbaalenii): dapB (A1T7N8)
- Myxococcus xanthus (strain DK1622): dapB (Q1CZV9)
- Natronomonas pharaonis (strain ATCC 35678 / DSM 2160 / CIP 103997 / JCM 8858 / NBRC 14720 / NCIMB 2260 / Gabara) (Halobacterium pharaonis): dapB (Q3ISP9)
- Neisseria gonorrhoeae (strain ATCC 700825 / FA 1090): dapB (Q5F5Y7)
- Neisseria gonorrhoeae (strain NCCP11945): dapB (B4RR35)
- Neisseria meningitidis serogroup A / serotype 4A (strain DSM 15465 / Z2491): dapB (Q9JX48)
- Neisseria meningitidis serogroup B (strain ATCC BAA-335 / MC58): dapB (Q9K1F1)
- Neisseria meningitidis serogroup C (strain 053442): dapB (A9M3H7)
- Neisseria meningitidis serogroup C / serotype 2a (strain ATCC 700532 / DSM 15464 / FAM18): dapB (A1KRN3)
- Nitratidesulfovibrio vulgaris (strain ATCC 29579 / DSM 644 / CCUG 34227 / NCIMB 8303 / VKM B-1760 / Hildenborough) (Desulfovibrio vulgaris): dapB (Q72BM6)
- Nitratidesulfovibrio vulgaris (strain DP4) (Desulfovibrio vulgaris): dapB (A1VDM6)
- Nitratidesulfovibrio vulgaris (strain DSM 19637 / Miyazaki F) (Desulfovibrio vulgaris): dapB (B8DJT5)
- Nitratiruptor sp. (strain SB155-2): dapB (A6Q596)
- Nitrobacter winogradskyi (strain ATCC 25391 / DSM 10237 / CIP 104748 / NCIMB 11846 / Nb-255): dapB (Q3SW72)
- Nitrosococcus oceani (strain ATCC 19707 / BCRC 17464 / JCM 30415 / NCIMB 11848 / C-107): dapB (Q3J7E0)
- Nitrosomonas europaea (strain ATCC 19718 / CIP 103999 / KCTC 2705 / NBRC 14298): dapB (Q82WP9)
- Nitrosomonas eutropha (strain DSM 101675 / C91 / Nm57): dapB (Q0AER1)
- Nitrosospira multiformis (strain ATCC 25196 / NCIMB 11849 / C 71): dapB (Q2YBT6)
- Nocardia farcinica (strain IFM 10152): dapB (Q5YSW2)
- Nostoc punctiforme (strain ATCC 29133 / PCC 73102): dapB (B2J0A9)
- Nostoc sp. (strain PCC 7120 / SAG 25.82 / UTEX 2576): dapB (Q8YU19)
- Oceanobacillus iheyensis (strain DSM 14371 / CIP 107618 / JCM 11309 / KCTC 3954 / HTE831): dapB (Q8EQD3)
- Oleidesulfovibrio alaskensis (strain ATCC BAA-1058 / DSM 17464 / G20) (Desulfovibrio alaskensis): dapB (Q30ZK7)
- Oryza sativa subsp. japonica (Rice): DAPB1 (Q67W29), DAPB2 (Q10P67)
- Paraburkholderia phymatum (strain DSM 17167 / CIP 108236 / LMG 21445 / STM815) (Burkholderia phymatum): dapB (B2JGX9)
- Parasynechococcus marenigrum (strain WH8102): dapB (Q7U807)
- Parvibaculum lavamentivorans (strain DS-1 / DSM 13023 / NCIMB 13966): dapB (A7HZ36)
- Pasteurella multocida (strain Pm70): dapB (P57867)
- Pectobacterium atrosepticum (strain SCRI 1043 / ATCC BAA-672) (Erwinia carotovora subsp. atroseptica): dapB (Q6D0C7)
- Pectobacterium carotovorum subsp. carotovorum (strain PC1): dapB (C6DF00)
- Pelagibacter ubique (strain HTCC1062): dapB (Q4FNQ1)
- Pelobacter propionicus (strain DSM 2379 / NBRC 103807 / OttBd1): dapB (A1ATI7)
- Pelodictyon phaeoclathratiforme (strain DSM 5477 / BU-1): dapB (B4SEU9)
- Photobacterium profundum (strain SS9): dapB (Q6LUK7)
- Photorhabdus laumondii subsp. laumondii (strain DSM 15139 / CIP 105565 / TT01) (Photorhabdus luminescens subsp. laumondii): dapB (Q7N8W3)
- Picosynechococcus sp. (strain ATCC 27264 / PCC 7002 / PR-6) (Agmenellum quadruplicatum): dapB (B1XIL4)
- Polynucleobacter necessarius subsp. necessarius (strain STIR1): dapB (B1XT71)
- Prochlorococcus marinus (strain MIT 9313): dapB (Q7V7D4)
- Prochlorococcus marinus (strain NATL2A): dapB (Q46KV7)
- Prochlorococcus marinus (strain SARG / CCMP1375 / SS120): dapB (Q7VC38)
- Prochlorococcus marinus subsp. pastoris (strain CCMP1986 / NIES-2087 / MED4): dapB (Q7V1N1)
- Proteus mirabilis (strain HI4320): dapB (B4F2T9)
- Pseudoalteromonas atlantica (strain T6c / ATCC BAA-1087): dapB (Q15TQ4)
- Pseudoalteromonas translucida (strain TAC 125): dapB (Q3IKQ7)
- Pseudomonas aeruginosa (strain ATCC 15692 / DSM 22644 / CIP 104116 / JCM 14847 / LMG 12228 / 1C / PRS 101 / PAO1): dapB (P38103)
- Pseudomonas aeruginosa (strain LESB58): dapB (B7V1H1)
- Pseudomonas aeruginosa (strain UCBPP-PA14): dapB (Q02FR3)
- Pseudomonas amygdali pv. tabaci (Pseudomonas syringae pv. tabaci): dapB (Q52419)
- Pseudomonas entomophila (strain DSM 28517 / CCUG 61470 / CECT 7985 / L48): dapB (Q1IF57)
- Pseudomonas fluorescens (strain ATCC BAA-477 / NRRL B-23932 / Pf-5): dapB (Q4KIG9)
- Pseudomonas fluorescens (strain Pf0-1): dapB (Q3KI98)
- Pseudomonas fluorescens (strain SBW25): dapB (Q84CP9)
- Pseudomonas paraeruginosa (strain DSM 24068 / PA7) (Pseudomonas aeruginosa (strain PA7)): dapB (A6VCL6)
- Pseudomonas putida (strain ATCC 47054 / DSM 6125 / CFBP 8728 / NCIMB 11950 / KT2440): dapB (Q88DU4)
- Pseudomonas putida (strain ATCC 700007 / DSM 6899 / JCM 31910 / BCRC 17059 / LMG 24140 / F1): dapB (A5W9A1)
- Pseudomonas putida (strain GB-1): dapB (B0KIS3)
- Pseudomonas putida (strain W619): dapB (B1J256)
- Pseudomonas savastanoi pv. phaseolicola (strain 1448A / Race 6) (Pseudomonas syringae pv. phaseolicola (strain 1448A / Race 6)): dapB (Q48E64)
- Pseudomonas syringae pv. syringae (strain B728a): dapB (Q4ZNP9)
- Pseudomonas syringae pv. tomato (strain ATCC BAA-871 / DC3000): dapB (Q87WP2)
- Psychrobacter arcticus (strain DSM 17307 / VKM B-2377 / 273-4): dapB (Q4FVQ6)
- Ralstonia nicotianae (strain ATCC BAA-1114 / GMI1000) (Ralstonia solanacearum): dapB (Q8XVT2)
- Ralstonia pickettii (strain 12J): dapB (B2UCA2)
- Rhizobium meliloti (Ensifer meliloti) (Sinorhizobium meliloti): dapB (O69783)
- Rhizobium meliloti (strain 1021) (Ensifer meliloti) (Sinorhizobium meliloti): dapB (P58326)
- Rhizobium rhizogenes (strain K84 / ATCC BAA-868) (Agrobacterium radiobacter): dapB (B9J6R4)
- Rhodopirellula baltica (strain DSM 10527 / NCIMB 13988 / SH1): dapB (Q7UJD7)
- Rhodopseudomonas palustris (strain ATCC BAA-98 / CGA009): dapB (Q6NCX8)
- Rhodopseudomonas palustris (strain BisA53): dapB (Q07UT2)
- Rhodopseudomonas palustris (strain BisB18): dapB (Q21CH6)
- Rhodopseudomonas palustris (strain BisB5): dapB (Q13E66)
- Rhodopseudomonas palustris (strain HaA2): dapB (Q2J314)
- Rhodopseudomonas palustris (strain TIE-1): dapB (B3Q978)
- Rickettsia africae (strain ESF-5): dapB (C3PMI6)
- Rickettsia akari (strain Hartford): dapB (A8GMB6)
- Rickettsia bellii (strain OSU 85-389): dapB (A8GV42)
- Rickettsia bellii (strain RML369-C): dapB (Q1RHE5)
- Rickettsia canadensis (strain McKiel): dapB (A8EXL6)
- Rickettsia conorii (strain ATCC VR-613 / Malish 7): dapB (Q92J79)
- Rickettsia felis (strain ATCC VR-1525 / URRWXCal2) (Rickettsia azadi): dapB (Q4UKE7)
- Rickettsia peacockii (strain Rustic): dapB (C4K0R8)
- Rickettsia prowazekii (strain Madrid E): dapB (Q9ZE14)
- Rickettsia rickettsii (strain Sheila Smith): dapB (A8GQX3)
- Rickettsia typhi (strain ATCC VR-144 / Wilmington): dapB (Q68XM0)
- Rippkaea orientalis (strain PCC 8801 / RF-1) (Cyanothece sp. (strain PCC 8801)): dapB (B7JW41)
- Roseobacter denitrificans (strain ATCC 33942 / OCh 114) (Erythrobacter sp. (strain OCh 114)) (Roseobacter denitrificans): dapB (Q16CE5)
- Rubrobacter xylanophilus (strain DSM 9941 / JCM 11954 / NBRC 16129 / PRD-1): dapB (Q1AZV2)
- Ruegeria pomeroyi (strain ATCC 700808 / DSM 15171 / DSS-3) (Silicibacter pomeroyi): dapB (Q5LLT7)
- Ruegeria sp. (strain TM1040) (Silicibacter sp.): dapB (Q1GKJ6)
- Saccharophagus degradans (strain 2-40 / ATCC 43961 / DSM 17024): dapB (Q21H39)
- Salmonella agona (strain SL483): dapB (B5F744)
- Salmonella arizonae (strain ATCC BAA-731 / CDC346-86 / RSK2980): dapB (A9MR41)
- Salmonella choleraesuis (strain SC-B67): dapB (Q57TJ7)
- Salmonella dublin (strain CT_02021853): dapB (B5FHF8)
- Salmonella enteritidis PT4 (strain P125109): dapB (B5R1Q4)
- Salmonella gallinarum (strain 287/91 / NCTC 13346): dapB (B5RG99)
- Salmonella heidelberg (strain SL476): dapB (B4TIG4)
- Salmonella newport (strain SL254): dapB (B4T6J1)
- Salmonella paratyphi A (strain AKU_12601): dapB (B5BL41)
- Salmonella paratyphi A (strain ATCC 9150 / SARB42): dapB (Q5PIL9)
- Salmonella paratyphi B (strain ATCC BAA-1250 / SPB7): dapB (A9MYI6)
- Salmonella paratyphi C (strain RKS4594): dapB (C0Q4K5)
- Salmonella schwarzengrund (strain CVM19633): dapB (B4TWQ6)
- Salmonella typhi: dapB (Q8Z9L9)
- Salmonella typhimurium (strain LT2 / SGSC1412 / ATCC 700720): dapB (Q8ZRX8)
- Serratia proteamaculans (strain 568): dapB (A8G9M8)
- Shewanella amazonensis (strain ATCC BAA-1098 / SB2B): dapB (A1S8K1)
- Shewanella baltica (strain OS155 / ATCC BAA-1091): dapB (A3D7S3)
- Shewanella baltica (strain OS185): dapB (A6WRU0)
- Shewanella baltica (strain OS195): dapB (A9L0Q8)
- Shewanella baltica (strain OS223): dapB (B8E4S9)
- Shewanella denitrificans (strain OS217 / ATCC BAA-1090 / DSM 15013): dapB (Q12QJ4)
- Shewanella frigidimarina (strain NCIMB 400): dapB (Q086I8)
- Shewanella halifaxensis (strain HAW-EB4): dapB (B0TQB8)
- Shewanella loihica (strain ATCC BAA-1088 / PV-4): dapB (A3QGV8)
- Shewanella oneidensis (strain ATCC 700550 / JCM 31522 / CIP 106686 / LMG 19005 / NCIMB 14063 / MR-1): dapB (Q8EHS7)
- Shewanella pealeana (strain ATCC 700345 / ANG-SQ1): dapB (A8H756)
- Shewanella piezotolerans (strain WP3 / JCM 13877): dapB (B8CKF7)
- Shewanella putrefaciens (strain CN-32 / ATCC BAA-453): dapB (A4Y9M3)
- Shewanella sediminis (strain HAW-EB3): dapB (A8FYT6)
- Shewanella sp. (strain ANA-3): dapB (A0KTT2)
- Shewanella sp. (strain MR-4): dapB (Q0HLM3)
- Shewanella sp. (strain MR-7): dapB (Q0HY04)
- Shewanella sp. (strain W3-18-1): dapB (A1RGQ6)
- Shewanella woodyi (strain ATCC 51908 / MS32): dapB (B1KRS8)
- Shigella boydii serotype 18 (strain CDC 3083-94 / BS512): dapB (B2U250)
- Shigella boydii serotype 4 (strain Sb227): dapB (Q326J2)
- Shigella dysenteriae serotype 1 (strain Sd197): dapB (Q32K66)
- Shigella flexneri: dapB (Q83SQ9)
- Shigella sonnei (strain Ss046): dapB (Q3Z5X9)
- Shouchella clausii (strain KSM-K16) (Alkalihalobacillus clausii): dapB (Q5WGQ4)
- Sinorhizobium fredii (strain NBRC 101917 / NGR234): dapB (C3MBY7)
- Sinorhizobium medicae (strain WSM419) (Ensifer medicae): dapB (A6UEW2)
- Sodalis glossinidius (strain morsitans): dapB (Q2NVY2)
- Staphylococcus aureus (strain COL): dapB (Q5HG24)
- Staphylococcus aureus (strain JH1): dapB (A6U1L7)
- Staphylococcus aureus (strain JH9): dapB (A5ISS8)
- Staphylococcus aureus (strain MRSA252): dapB (Q6GH12)
- Staphylococcus aureus (strain MSSA476): dapB (Q6G9G5)
- Staphylococcus aureus (strain MW2): dapB (Q8NWS4)
- Staphylococcus aureus (strain Mu3 / ATCC 700698): dapB (A7X273)
- Staphylococcus aureus (strain Mu50 / ATCC 700699): dapB (P63893)
- Staphylococcus aureus (strain N315): dapB (P63894)
- Staphylococcus aureus (strain NCTC 8325 / PS 47): dapB (Q9EZ11)
- Staphylococcus aureus (strain Newman): dapB (A6QGU7)
- Staphylococcus aureus (strain USA300 / TCH1516): dapB (A8Z3X4)
- Staphylococcus aureus (strain USA300): dapB (Q2FH42)
- Staphylococcus aureus (strain bovine RF122 / ET3-1): dapB (Q2YXX3)
- Staphylococcus carnosus (strain TM300): dapB (B9DP24)
- Staphylococcus epidermidis (strain ATCC 12228 / FDA PCI 1200): dapB (Q8CP95)
- Staphylococcus epidermidis (strain ATCC 35984 / DSM 28319 / BCRC 17069 / CCUG 31568 / BM 3577 / RP62A): dapB (Q5HPE6)
- Staphylococcus haemolyticus (strain JCSC1435): dapB (Q4L6A1)
- Staphylococcus saprophyticus subsp. saprophyticus (strain ATCC 15305 / DSM 20229 / NCIMB 8711 / NCTC 7292 / S-41): dapB (Q49XJ8)
- Stenotrophomonas maltophilia (strain K279a): dapB (B2FQ70)
- Stenotrophomonas maltophilia (strain R551-3): dapB (B4SHT7)
- Streptococcus gordonii (strain Challis / ATCC 35105 / BCRC 15272 / CH1 / DL1 / V288): dapB (A8AX95)
- Streptococcus mutans serotype c (strain ATCC 700610 / UA159): dapB (Q8DUL9)
- Streptococcus pneumoniae (strain 70585): dapB (C1C8E8)
- Streptococcus pneumoniae (strain ATCC 700669 / Spain 23F-1): dapB (B8ZLL9)
- Streptococcus pneumoniae (strain ATCC BAA-255 / R6): dapB (P63896)
- Streptococcus pneumoniae (strain CGSP14): dapB (B2IR75)
- Streptococcus pneumoniae (strain Hungary19A-6): dapB (B1ICX7)
- Streptococcus pneumoniae (strain JJA): dapB (C1CFE0)
- Streptococcus pneumoniae (strain P1031): dapB (C1CLQ6)
- Streptococcus pneumoniae (strain Taiwan19F-14): dapB (C1CSH7)
- Streptococcus pneumoniae serotype 19F (strain G54): dapB (B5E6K0)
- Streptococcus pneumoniae serotype 2 (strain D39 / NCTC 7466): dapB (Q04JJ1)
- Streptococcus pneumoniae serotype 4 (strain ATCC BAA-334 / TIGR4): dapB (P63895)
- Streptococcus sanguinis (strain SK36): dapB (A3CMU3)
- Streptococcus suis (strain 05ZYH33): dapB (A4VUK5)
- Streptococcus suis (strain 98HAH33): dapB (A4W0U7)
- Streptococcus thermophilus (strain ATCC BAA-250 / LMG 18311): dapB (Q5M5P2)
- Streptococcus thermophilus (strain ATCC BAA-491 / LMD-9): dapB (Q03M29)
- Streptococcus thermophilus (strain CNRZ 1066): dapB (Q5M154)
- Streptococcus uberis (strain ATCC BAA-854 / 0140J): dapB (B9DRX8)
- Streptomyces avermitilis (strain ATCC 31267 / DSM 46492 / JCM 5070 / NBRC 14893 / NCIMB 12804 / NRRL 8165 / MA-4680): dapB (Q82K82)
- Streptomyces coelicolor (strain ATCC BAA-471 / A3(2) / M145): dapB (O86836)
- Streptomyces griseus subsp. griseus (strain JCM 4626 / CBS 651.72 / NBRC 13350 / KCC S-0626 / ISP 5235): dapB (B1VXZ4)
- Stutzerimonas stutzeri (strain A1501) (Pseudomonas stutzeri): dapB (A4VPQ3)
- Sulfurimonas denitrificans (strain ATCC 33889 / DSM 1251) (Thiomicrospira denitrificans (strain ATCC 33889 / DSM 1251)): dapB (Q30PD7)
- Sulfurovum sp. (strain NBC37-1): dapB (A6Q6T6)
- Symbiobacterium thermophilum (strain DSM 24528 / JCM 14929 / IAM 14863 / T): dapB (Q67P64)
- Synechococcus elongatus (strain ATCC 33912 / PCC 7942 / FACHB-805) (Anacystis nidulans R2): dapB (Q31LA3)
- Synechococcus sp. (strain ATCC 27144 / PCC 6301 / SAUG 1402/1) (Anacystis nidulans): dapB (Q5N0M4)
- Synechococcus sp. (strain CC9605): dapB (Q3AIK8)
- Synechococcus sp. (strain CC9902): dapB (Q3AYN5)
- Synechococcus sp. (strain RCC307): dapB (A5GSL5)
- Synechocystis sp. (strain ATCC 27184 / PCC 6803 / Kazusa): dapB (P72642)
- Syntrophobacter fumaroxidans (strain DSM 10017 / MPOB): dapB (A0LEA6)
- Syntrophomonas wolfei subsp. wolfei (strain DSM 2245B / Goettingen): dapB (Q0AXH2)
- Syntrophotalea carbinolica (strain DSM 2380 / NBRC 103641 / GraBd1) (Pelobacter carbinolicus): dapB (Q3A1U6)
- Syntrophus aciditrophicus (strain SB): dapB (Q2LTA0)
- Teredinibacter turnerae (strain ATCC 39867 / T7901): dapB (C5BQ31)
- Thermobifida fusca (strain YX): dapB (Q47RU3)
- Thermomicrobium roseum (strain ATCC 27502 / DSM 5159 / P-2): dapB (B9KY70)
- Thermosipho africanus (strain TCF52B): dapB (B7IF14)
- Thermosipho melanesiensis (strain DSM 12029 / CIP 104789 / BI429): dapB (A6LP59)
- Thermosynechococcus vestitus (strain NIES-2133 / IAM M-273 / BP-1): dapB (Q8DHH2)
- Thermotoga maritima (strain ATCC 43589 / DSM 3109 / JCM 10099 / NBRC 100826 / MSB8): dapB (Q9X1K8)
- Thermotoga neapolitana (strain ATCC 49049 / DSM 4359 / NBRC 107923 / NS-E): dapB (B9K866)
- Thermotoga petrophila (strain ATCC BAA-488 / DSM 13995 / JCM 10881 / RKU-1): dapB (A5IM63)
- Thermotoga sp. (strain RQ2): dapB (B1LBR0)
- Thioalkalivibrio sulfidiphilus (strain HL-EbGR7): dapB (B8GNX3)
- Thiobacillus denitrificans (strain ATCC 25259 / T1): dapB (Q3SJS2)
- Tolumonas auensis (strain DSM 9187 / NBRC 110442 / TA 4): dapB (C4LCT8)
- Trichlorobacter lovleyi (strain ATCC BAA-1151 / DSM 17278 / SZ) (Geobacter lovleyi): dapB (B3E935)
- Trichodesmium erythraeum (strain IMS101): dapB (Q10YI1)
- Trichormus variabilis (strain ATCC 29413 / PCC 7937) (Anabaena variabilis): dapB (Q3MFY8)
- Vibrio atlanticus (strain LGP32) (Vibrio splendidus (strain Mel32)): dapB (B7VJ13)
- Vibrio campbellii (strain ATCC BAA-1116): dapB (A7MXR0)
- Vibrio cholerae serotype O1 (strain ATCC 39315 / El Tor Inaba N16961): dapB (Q9KPH7)
- Vibrio cholerae serotype O1 (strain ATCC 39541 / Classical Ogawa 395 / O395): dapB (A5F5N9)
- Vibrio cholerae serotype O1 (strain M66-2): dapB (C3LQT6)
- Vibrio parahaemolyticus serotype O3:K6 (strain RIMD 2210633): dapB (Q87SF5)
- Vibrio vulnificus (strain CMCP6): dapB (Q8DEM0)
- Vibrio vulnificus (strain YJ016): dapB (Q7MNU2)
- Wigglesworthia glossinidia brevipalpis: dapB (Q8D3H6)
- Wolbachia pipientis subsp. Culex pipiens (strain wPip): dapB (B3CN84)
- Wolbachia pipientis wMel: dapB (Q73I13)
- Wolbachia sp. subsp. Brugia malayi (strain TRS): dapB (Q5GTA6)
- Wolbachia sp. subsp. Drosophila simulans (strain wRi): dapB (C0R2S2)
- Wolinella succinogenes (strain ATCC 29543 / DSM 1740 / CCUG 13145 / JCM 31913 / LMG 7466 / NCTC 11488 / FDC 602W) (Vibrio succinogenes): dapB (Q7MA63)
- Xanthomonas campestris pv. campestris (strain 8004): dapB (Q4UU71)
- Xanthomonas campestris pv. campestris (strain ATCC 33913 / DSM 3586 / NCPPB 528 / LMG 568 / P 25): dapB (Q8P9L3)
- Xanthomonas campestris pv. campestris (strain B100): dapB (B0RSP5)
- Xanthomonas citri pv. citri (strain 306): dapB (Q8PLE0)
- Xanthomonas euvesicatoria pv. vesicatoria (strain 85-10) (Xanthomonas campestris pv. vesicatoria): dapB (Q3BUC6)
- Xylella fastidiosa (strain 9a5c): dapB (Q9PEC3)
- Xylella fastidiosa (strain M12): dapB (B0U565)
- Xylella fastidiosa (strain M23): dapB (B2I841)
- Xylella fastidiosa (strain Temecula1 / ATCC 700964): dapB (Q87EC0)
- Yersinia enterocolitica serotype O:8 / biotype 1B (strain NCTC 13174 / 8081): dapB (A1JJE5)
- Yersinia pestis: dapB (Q8ZIL6)
- Yersinia pestis (strain Pestoides F): dapB (A4TQE9)
- Yersinia pestis bv. Antiqua (strain Angola): dapB (A9R003)
- Yersinia pestis bv. Antiqua (strain Antiqua): dapB (Q1C0I8)
- Yersinia pestis bv. Antiqua (strain Nepal516): dapB (Q1CMU5)
- Yersinia pseudotuberculosis serotype I (strain IP32953): dapB (Q66ER9)
- Yersinia pseudotuberculosis serotype IB (strain PB1/+): dapB (B2K3N1)
- Yersinia pseudotuberculosis serotype O:1b (strain IP 31758): dapB (A7FMD2)
- Yersinia pseudotuberculosis serotype O:3 (strain YPIII): dapB (B1JKZ4)
- Zymomonas mobilis subsp. mobilis (strain ATCC 31821 / ZM4 / CP4): dapB (Q5NPM9)

This is EC 1.17.1.8, 4-hydroxy-tetrahydrodipicolinate reductase.
Other names: dihydrodipicolinate reductase
Class: Oxidoreductases (EC 1.-.-.-) > Acting on CH or CH2 groups (EC 1.17.-.-) > With NAD(+) or NADP(+) as acceptor (EC 1.17.1.-)
Comments:
- The substrate of the enzyme was initially thought to be (S)-2,3-dihydrodipicolinate, and the enzyme was classified accordingly as EC 1.3.1.26.
- Later studies of the enzyme from the bacterium Escherichia coli have suggested that the actual substrate of the enzyme is (2S,4S)-4-hydroxy-2,3,4,5-tetrahydrodipicolinate, and that its activity includes a dehydration step, and thus the enzyme has been reclassified as 4-hydroxy-tetrahydrodipicolinate reductase.
- However, the identity of the substrate is still controversial, as more recently it has been suggested that it may be (S)-2,3-dihydrodipicolinate after all.
- Formerly EC 1.3.1.26. (part 2 of 2)
